Curated chemical-gene interactions, Comparative Toxicogenomics Database
Organism: Canis lupus

Effects on cell and tissue processes:
- the compound results in increased positive regulation of serotonin secretion, in Ileum, Organoids (PMID 39643203)

Compound: vandetanib (MeSH C452423)
